Reaction: H(+) + 3-sulfopyruvate + NADPH = (2R)-3-sulfolactate + NADP(+)
Mass and charge balanced.

The same reaction in each source database:
- KEGG: (2R)-3-Sulfolactate + NADP+ <=> 3-Sulfopyruvate + NADPH + H+
- MetaCyc: (2R)-3-sulfolactate + NADP+ <=> 3-sulfopyruvate + NADPH + H+
- Rhea: (2R)-3-sulfolactate + NADP(+) = 3-sulfopyruvate + NADPH + H(+)
- ModelSEED: NADP + (2R)-3-Sulfolactate = NADPH + H+ + 3-Sulfopyruvate
- VMH: Nicotinamide adenine dinucleotide phosphate + (2R)-3-Sulfolactate => Nicotinamide adenine dinucleotide phosphate - reduced + h + 3-Sulfopyruvate

Names: (2R)-3-sulfolactate:NADP+ oxidoreductase; (R)-sulfolactate dehydrogenase (NADP+); (R)-2-hydroxyacid:NADP+ oxidoreductase; (R)-sulfolactate dehydrogenase; L-sulfolactate dehydrogenase (NADP+); R07137; D-2-hydroxyacid dehydrogenase (NADP(+)); (2R)-3-sulfolactate dehydrogenase (NADP(+))
EC numbers: 1.1.1.272 (D-2-hydroxyacid dehydrogenase (NADP(+))); 1.1.1.338 ((2R)-3-sulfolactate dehydrogenase (NADP(+)))
Source identifiers: KEGG R07137, MetaCyc RXN-11690, Rhea 15537, ModelSEED rxn04935, VMH R2HAOR
MetaNetX MNXR110838
